Relations of Homo sapiens PCDHA5 in Comparative Toxicogenomics Database, through Pathway Commons

PCDHA5 is affected by 5-fluorouracil [PMID 15585135, 16803524]; aflatoxin B1 [PMID 27153756]; amosite asbestos [PMID 29626692]; benzo[a]pyrene [PMID 22178795]; crocidolite asbestos [PMID 29626692]; valproic acid [PMID 29154799].